AM11542
Homo sapiens, Comparative Toxicogenomics Database, MeSH C000625025

AM11542 binds to protein:
- CNR1 (PMID 28678776)
